a 1,2-diacyl-sn-glycero-3-phosphocholine + H2O = a monoacyl-sn-glycero-3-phosphocholine + a fatty acid + H(+)
Rhea reaction RHEA:44664

Left side:
- a 1,2-diacyl-sn-glycero-3-phosphocholine [1,2-diacyl-sn-glycero-3-phosphocholine]: CHEBI:57643; formula C10H18NO8PR2, charge 0; SMILES [1*]C(=O)OC[C@H](COP(=O)([O-])OCC[N+](C)(C)C)OC([2*])=O
- H2O [water]: CHEBI:15377; formula H2O, charge 0; SMILES O
Right side:
- a monoacyl-sn-glycero-3-phosphocholine [acyl-sn-glycero-3-phosphocholine]: CHEBI:84465; formula C9H19NO7PR, charge 0; SMILES *OC[C@H](COP(=O)([O-])OCC[N+](C)(C)C)O*
- a fatty acid [fatty acid anion]: CHEBI:28868; formula CO2R, charge -1; SMILES *C(=O)[O-]
- H(+) [hydron]: CHEBI:15378; formula H, charge 1; SMILES [H+]
Reaction SMILES (left to right): [1*]C(=O)OC[C@]([H])(COP(=O)([O-])OCC[N+](C)(C)C)OC([2*])=O.[H]O[H]>>*OC[C@H](COP(=O)([O-])OCC[N+](C)(C)C)O*.*C(=O)[O-].[H+]
Status: approved, chemically balanced.
General form of 3 reaction(s):
- a 1,2-diacyl-sn-glycero-3-phosphocholine + H2O = a 1-acyl-sn-glycero-3-phosphocholine + a fatty acid + H(+) (RHEA:15801)
- a 1,2-diacyl-sn-glycero-3-phosphocholine + H2O = a 2-acyl-sn-glycero-3-phosphocholine + a fatty acid + H(+) (RHEA:18689)
- 1,2-di-(9Z-octadecenoyl)-sn-glycero-3-phosphocholine + H2O = (9Z-octadecenoyl)-sn-glycero-3-phosphocholine + (9Z)-octadecenoate + H(+) (RHEA:38699)

Enzymes curated in Swiss-Prot (8 proteins, 8 organisms):
- Cavia porcellus (Guinea pig): PNLIPRP2, Pancreatic lipase-related protein 2 (P81139; physiological direction left-to-right; experimental; PMID:8939760)
- Homo sapiens (Human): PNLIPRP2, Pancreatic lipase-related protein 2 (P54317; physiological direction left-to-right; experimental; PMID:17401110, PMID:18702514)
- Myocastor coypus (Coypu) (Mus coypus): PNLIPRP2, Pancreatic lipase-related protein 2 (Q64424; physiological direction left-to-right; experimental; PMID:8130186)
- Rattus norvegicus (Rat): Pnliprp2, Pancreatic lipase-related protein 2 (P54318; physiological direction left-to-right; experimental; PMID:8656075)
- Staphylococcus aureus (strain USA300): fphH, Carboxylesterase FphH (A0A0H2XJL0; experimental; PMID:37824340)
- Sus scrofa (Pig): PNLIPRP2, Pancreatic lipase-related protein 2 (D7EZN2; physiological direction left-to-right; experimental; PMID:23770034)
- Bos taurus (Bovine): PNLIPRP2, Pancreatic lipase-related protein 2 (A5PK46; physiological direction left-to-right; by similarity)
- Mus musculus (Mouse): Pnliprp2, Pancreatic lipase-related protein 2 (P17892; physiological direction left-to-right; by similarity)

Literature: PMID:7592706, PMID:17626977, PMID:17401110, PMID:20668164
